Organism: Homo sapiens
Source: scConnect, family

Members (4):
SENP1, SENP6, SENP7, SENP8

Category: C48: Ulp1 endopeptidase